Kinetic measurements of one enzymatic reaction
Bacillus subtilis: glucose 1-dehydrogenase (EC 1.1.1.47).
  - forward direction; pH 7.8, 23 °C; Km(NAD+) 0.00023 ± 5e-05 M, Vmax 0.00065 ± 8.333e-05 mol s^-1 g^-1, concentration(beta-D-Glucose) 0.1 M, concentration(unknown compound) 0.0025 mg/ml

Reaction: NAD+ + beta-D-Glucose <-> NADH + D-Glucono-1,5-lactone (SABIO-RK)